MSB4 (SGD:S000005472)
Organism: Saccharomyces cerevisiae S288C
Type: Gene Ontology causal activity model

Annotated activities:
- MSB4 has GTPase activator activity [direct assay: PMID 10937877]
- MSB4 acts in formin-nucleated actin cable assembly [physical interaction: PMID 16166638]
- MSB4 acts in exocytosis [genetic interaction: PMID 12913108]
Other statements:
- MSB4 (located in cellular bud tip) [direct assay: PMID 10679030]
- MSB4 (located in incipient cellular bud site) [direct assay: PMID 10679030]
- MSB4 (part of polarisome) [direct assay: PMID 16166638]